Organism: Burkholderia mallei (strain NCTC 10247)

Sub-pathway: L-kynurenine from L-tryptophan
Step 1 of 2: Tryptophan 2,3-dioxygenase, gene kynA (BMA10247_0098), UniProt A3MHE1, EC 1.13.11.11
  L-tryptophan + O2 = N-formyl-L-kynurenine [RHEA:24536]
  Cofactors: heme
  Function: Heme-dependent dioxygenase that catalyzes the oxidative cleavage of the L-tryptophan (L-Trp) pyrrole ring and converts L-tryptophan to N-formyl-L-kynurenine. Catalyzes the oxidative cleavage of the indole moiety.
  Evidence for the pathway: by sequence model
Step 2 of 2: Kynurenine formamidase, gene kynB (BMA10247_0100), UniProt A3MHE3, EC 3.5.1.9
  N-formyl-L-kynurenine + H2O = L-kynurenine + formate + H(+) [RHEA:13009]
  Cofactors: Zn(2+)
  Evidence for the pathway: by sequence model

Pathway: L-tryptophan degradation via kynurenine pathway (amino-acid degradation) in Burkholderia mallei (strain NCTC 10247).
